phenanthrene
Oryctolagus cuniculus, Comparative Toxicogenomics Database, MeSH C031181

Interactions in context:
- phenanthrene analog inhibits the reaction [Platelet Activating Factor binds to PTAFR protein] (PMID 11488464)
